RHEA:85999: N-(docosanoyl)-sphing-4-enine(in) = N-(docosanoyl)-sphing-4-enine(out)

Left side:
- N-(docosanoyl)-sphing-4-enine [N-docosanoylsphingosine] (inside): CHEBI:72966; formula C40H79NO3, charge 0; SMILES CCCCCCCCCCCCC/C=C/[C@@H](O)[C@H](CO)NC(=O)CCCCCCCCCCCCCCCCCCCCC
Right side:
- N-(docosanoyl)-sphing-4-enine [N-docosanoylsphingosine] (outside): CHEBI:72966; formula C40H79NO3, charge 0; SMILES CCCCCCCCCCCCC/C=C/[C@@H](O)[C@H](CO)NC(=O)CCCCCCCCCCCCCCCCCCCCC
Reaction SMILES (left to right): CCCCCCCCCCCCC/C=C/[C@@H](O)[C@H](CO)NC(=O)CCCCCCCCCCCCCCCCCCCCC>>CCCCCCCCCCCCC/C=C/[C@@H](O)[C@H](CO)NC(=O)CCCCCCCCCCCCCCCCCCCCC
Status: approved, transport across a membrane, chemically balanced.
Specific form of: an N-acylsphing-4-enine(in) = an N-acylsphing-4-enine(out) (RHEA:76987)

Enzymes curated in Swiss-Prot (5 proteins, 5 organisms):
- Homo sapiens (Human): CERT1, Ceramide transfer protein (Q9Y5P4; experimental; PMID:15596449)
- Bos taurus (Bovine): CERT1, Ceramide transfer protein (Q9GKI7; by similarity)
- Cricetulus griseus (Chinese hamster) (Cricetulus barabensis griseus): CERT1, Ceramide transfer protein (Q6VVX2; by similarity)
- Mus musculus (Mouse): Cert1, Ceramide transfer protein (Q9EQG9; by similarity)
- Pongo abelii (Sumatran orangutan) (Pongo pygmaeus abelii): CERT1, Ceramide transfer protein (Q5R6M6; by similarity)

Literature: PMID:15596449
